RPS24: innate immunity interactions
Curated in InnateDB. Organism: Homo sapiens.

- RNF2 (RING1B) physically associates with RPS24 (physical association). anti bait coimmunoprecipitation, epithelial cell, prostate gland, PMID 24457600